FOXO1 Couples KGF and PI-3K/AKT Signaling to NKX2.1-Regulated Differentiation of Alveolar Epithelial Cells
FOXO1 Couples KGF and PI-3K/AKT Signaling to NKX2.1-Regulated Differentiation of Alveolar Epithelial Cells. Qian Zhong, et al. Cells. 2022 Apr;11(7):1122. PMC8997990, F6

Model of mechanisms underlying FOXO1 regulation of lung-specific NKX2.1-activated genes via PI-3K/AKT-dependent phosphorylation. In AT2 and AT2-like cells in the presence of KGF, the PI-3K/AKT pathway is activated, leading to downstream phosphorylation of FOXO1 and subsequent cytoplasmic extrusion and degradation. The absence of nuclear FOXO1 allows active NKX2.1 to remain at the SFTPC and SFTPB promoters, increasing the expression of these AT2 cell-specific target genes. During the transition from AT2 to AT1-like cells (AT1.5 intermediate cells), or in the absence of KGF, the PI-3K/AKT pathway becomes inactivated. This in turn prevents the phosphorylation of FOXO1, allowing it to remain in the nucleus and interact with and pull NKX2.1 from its target promoters. This process is completed in differentiated AT1-like cells, where NKX2.1 removal from target genes by FOXO1 leads to the inhibition of gene expression. The figure was created with BioRender (BioRender Academic License https://biorender.com/ (accessed on 14 March 2022)).

Candidate Homo sapiens genes, from OCR of the figure and alias matching: FOXO1, SFTPC, SFTPB
